# Phosphorylated mitogen-activated protein kinase KSS1 (Mitogen-activated protein kinase KSS1, KSS1, UniProt P14681)

Organism: Saccharomyces cerevisiae S288C
Modifications: Phosphate on KSS1
EC: 2.7.11.24

## Function
Together with closely related FUS3, KSS1 is the final kinase in the signal transduction cascade regulating activation/repression of the mating and filamentation pathways, induced by pheromone and nitrogen/carbon limitation, respectively. Phosphorylated KSS1 activates both pathways, whereas activated FUS3 activates the mating but suppresses the filamentation pathway. KSS1 activity is down-regulated by FUS3 during pheromone induction to prevent inappropriate activation of the filamentation pathway. During induction of filamentation, KSS1 activates the transcription factor STE12 resulting in its binding to and activation of filamentation specific genes. Non-activated KSS1 has a kinase-independent repressive effect on STE12 transcriptional activity, that is mediated by direct binding to STE12 and depends on the presence of DIG1 and DIG2, and that is required for the suppression of filamentation under normal growth conditions. SSN3/SRB10 contributes further to the suppression of filamentation under these conditions by reducing STE12 stability independent of KSS1. FUS3 can partially compensate for the lack of KSS1 but filamentation becomes constitutively induced at a low level in the absence of any signal. KSS1 phosphorylates STE7, STE5, FAR1, DIG1, DIG2, STE12, and SST2. - UniProt

## Regulation
Serine/threonine-protein kinase STE7 activates (+) Phosphorylated mitogen-activated protein kinase KSS1